GMP biosynthesis in Vesicomyosocius okutanii subsp. Calyptogena okutanii (strain HA)

Class: Purine metabolism

Sub-pathway: GMP from XMP (L-Gln route)
Step 1 of 1: GMP synthase [glutamine-hydrolyzing], gene guaA (COSY_0820), UniProt A5CVV4, EC 6.3.5.2
  XMP + L-glutamine + ATP + H2O = GMP + L-glutamate + AMP + diphosphate + 2 H(+) [RHEA:11680]
  Evidence for the pathway: by sequence model
